RGPD1 (Homo sapiens): relations recorded in Comparative Toxicogenomics Database

RGPD1 is affected by 4,4'-sulfonyldiphenol [PMID 31601247]; S-(1,2-dichlorovinyl)-L-cysteine [PMID 35811015]; aflatoxin B1 [PMID 30157460]; benzo[a]pyrene [PMID 25690898, 30157460]; benzo[e]pyrene [PMID 30157460]; caffeine [PMID 35688186]; calcitriol [PMID 12798352]; cyclosporin A [PMID 27989131]; lipopolysaccharide [PMID 35811015]; methapyrilene [PMID 30157460]; methylarsonous acid [PMID 24625837]; paracetamol [PMID 29067470]; pyrimidifen [PMID 33512557]; valproic acid [PMID 29154799].